Organism: Homo sapiens
Source: PhosphoSitePlus regulatory sites

Modified sites with a known effect (1):
- S140 phosphorylation: AVERVTKsPGETSKP | function: intracellular localization | process: cytoskeletal reorganization | PMID 12810701

Protein: NSFL1C (NSFL1 cofactor)
Protein type: Vesicle
UniProt: Q9UNZ2
